Organism: Methanothrix thermoacetophila (strain DSM 6194 / JCM 14653 / NBRC 101360 / PT) (Methanosaeta thermophila)

Sub-pathway: GMP from XMP (L-Gln route)
Step 1 of 1: GMP synthase [glutamine-hydrolyzing] subunit A, gene guaAA (Mthe_0166), UniProt A0B5J1, EC 6.3.5.2
  XMP + L-glutamine + ATP + H2O = GMP + L-glutamate + AMP + diphosphate + 2 H(+) [RHEA:11680]
  Evidence for the pathway: by sequence model

Pathway: GMP biosynthesis (purine metabolism) in Methanothrix thermoacetophila (strain DSM 6194 / JCM 14653 / NBRC 101360 / PT) (Methanosaeta thermophila).
